znfl1c (ZFIN:ZDB-GENE-110131-4)
Organism: Danio rerio
Type: Gene Ontology causal activity model

Annotated activities:
- ZDB-GENE-110131-4 acts causally upstream of or within hindbrain development [mutant phenotype: PMID 30472261]